A KEGG ortholog group

Functional classification
* KEGG Orthology (KO) > Not Included in Pathway or Brite > Unclassified: metabolism > Enzymes with EC numbers
* Enzymes > 3. Hydrolases > 3.2  Glycosylases > 3.2.1  Glycosidases, i.e. enzymes that hydrolyse O- and S-glycosyl compounds > 3.2.1.157  this ortholog

This ortholog is iota-carrageenase.
KEGG ortholog K20850
Symbol: cgiA
EC: 3.2.1.157

Cross-references
* COG: COG5434
* GO: 0033952
* CAZy: GH82

References
* Barbeyron T et al. iota-Carrageenases constitute a novel family of glycoside hydrolases, unrelated to that of kappa-carrageenases. J Biol Chem 275:35499-505 (2000) doi:10.1074/jbc.M003404200
